Candidate Homo sapiens genes, from OCR of the figure and alias matching: SRC, OPN1LW, IDE, PTS

Caption: Interacting sensing, signaling, and regulatory pathways important for the Vibrio cholerae sessile lifestyle. Diverse environmental cues such as chitin disaccharide and oligosaccharides, bile acids (not shown), nitric oxide, norspermidine (not shown), spermidine, carbon source depletion, and population size signals (such as the autoinducers cholerae autoinducer 1 [CAI-1] and autoinducer 2 [AI-2]) are sensed and processed by V. cholerae, which employs signal transduction sensor kinases (such as ChiS, VarS, LuxQ, CqsS, CqsR, VpsS, and HnoK) and response regulators (such as LuxO, VarA, HnoB, HnoD, TfoX, VpsR, and VpsT); the quorum-sensing master transcriptional regulators AphA and HapR; small RNAs (such as CsrB, CsrC, CsrD, Qrr1 to -4, and TfoR); and the RNA chaperone Hfq, cAMP, and c-di-GMP for signal relay and response regulation. The type IV pili are involved in initial surface attachment. The activated production of VPS (Vibrio polysaccharide) (the major component of the V. cholerae biofilm matrix) and biofilm matrix proteins contributes to biofilm formation. It is evident that most regulatory pathways converge on c-di-GMP, which plays a central role governing the microbial switch from the planktonic to the sessile lifestyle. There are some other surface- and biofilm-related sensing, signaling, and regulatory pathways, such as the CqsR and VpsS QS pathways that are functionally redundant to the CqsA/CqsS and LuxS/LuxPQ QS pathways, the chemotactic pathway that senses extracellular chitin disaccharide and oligosaccharides and modulates bacterial tactic movement toward chitin surfaces for efficient colonization and chitin utilization, the stringent response regulatory pathway that maximizes the use of available resources in response to various low-nutrient stresses, the nucleoside scavenging-and-signaling pathway for regulating natural competence, and the pathways mediated by H-NS and alternative sigma factors, which are not shown in order to avoid cluttering. LCD, low cell population density; HCD, high cell population density; LuxS, autoinducer-2 synthase; LuxP, autoinducer-2 periplasmic binding protein; LuxQ, autoinducer-2 membrane-bound sensor histidine kinase; CqsS, CAI-1 membrane-bound sensor histidine kinase; LuxU, autoinducer phosphorelay protein; LuxO, LuxU cognate response regulator; CBP, chitin-binding protein; NspS, periplasmic spermidine-binding protein; HnoX, NO sensor protein; OM, outer membrane; IM, inner membrane; CsrA, global posttranscriptional regulatory protein that activates LuxO via an unidentified regulatory factor (denoted “?”); Qrr, quorum regulatory small RNA; Hfq, RNA-binding and chaperone protein; cAMP-CRP, cAMP-cAMP receptor protein complex; Fis, factor for inversion stimulation, a small nucleoid protein; PTS, phosphoenolpyruvate phosphotransferase system; CyaA, adenylate cyclase that synthesizes cellular cAMP; VCA0939, CdgA, and the GGDEF domain of MbaA, diguanylate cyclases that synthesize cellular c-di-GMP; HnoB and the EAL domain of MbaA, phosphodiesterases that degrade c-di-GMP; HnoD, protein containing a degenerate phosphodiesterase functioning as an HnoB allosteric inhibitor; VpsR and VpsT, transcriptional regulators that modulate VPS synthesis, with VpsR also being a regulator of V. cholerae biofilm matrix protein synthesis; T2SS, type II secretion system; com, msh, rbm, and vps, gene operons for chitin-induced natural competence, type IV pilus production, biofilm matrix protein production, and VPS production, respectively. This figure is drawn based on information reported previously (, , , , , , , , , , , , , ).
Paper: Microbial Surface Colonization and Biofilm Development in Marine Environments. Hongyue Dang, et al. Microbiol Mol Biol Rev. 2016 Mar;80(1):91-138. PMC4711185, F2
Pathway figure: Interacting sensing, signaling, and regulatory pathways important for the Vibrio cholerae sessile lifestyle
